foxo3b (ZFIN:ZDB-GENE-990708-6)
Organism: Danio rerio
Type: Gene Ontology causal activity model

Annotated activities:
- foxo3b acts causally upstream of or within chordate embryonic development [mutant phenotype: PMID 21915332]
- foxo3b acts causally upstream of or within negative regulation of transcription by RNA polymerase II [direct assay: PMID 24445282]
- foxo3b acts causally upstream of or within negative regulation of defense response to virus [mutant phenotype: PMID 27815423]
- foxo3b acts causally upstream of or within negative regulation of Wnt signaling pathway [genetic interaction: PMID 21915332]
- foxo3b acts causally upstream of or within primitive hemopoiesis [genetic interaction: PMID 24445282]
- foxo3b acts causally upstream of or within negative regulation of canonical Wnt signaling pathway [direct assay: PMID 21915332]
- foxo3b acts causally upstream of or within response to hypoxia [mutant phenotype: PMID 27777301]
- foxo3b has protein binding; input gata1a [physical interaction: PMID 24445282]
- foxo3b has protein binding; input spi1b [physical interaction: PMID 24445282]